Salb-GEM: ARG transport
Organism: Streptomyces albus J1074
1 reaction.
The model file names no subsystems; reactions are grouped by the subsystem or pathway that their identifiers have in BiGG, VMH, KEGG or MetaCyc, so a group may be only a fragment of its pathway.

1. arginine/ornithine antiporter
   L-Arginine [extracellular] + Ornithine [cytoplasm] ⇌ L-Arginine [cytoplasm] + Ornithine [extracellular]
   Note: Transport reactions without gene associations to test for growth in draft model